Pathway: polypeptide chain elongation
Organism: Streptococcus pyogenes serotype M3 (strain ATCC BAA-595 / MGAS315)

Class: Protein biosynthesis

Member: Elongation factor P, gene efp (SpyM3_1574), UniProt P0DA86
  Location: Cytoplasm
  Function: Involved in peptide bond synthesis. Stimulates efficient translation and peptide-bond synthesis on native or reconstituted 70S ribosomes in vitro. Probably functions indirectly by altering the affinity of the ribosome for aminoacyl-tRNA, thus increasing their reactivity as acceptors for peptidyl transferase (By similarity).
